Target: SHISA5
Organism: Homo sapiens
Identifier: Q8N114
Protein name: Protein shisa-5

Regulation collected from pathway and interaction resources:
- TP53 (Cellular tumor antigen p53) activates SHISA5 [HPRD, Wang; PMID 12135983]
- TP53 (Cellular tumor antigen p53) induces transcription of SHISA5 [ARACNe-GTEx, ExTRI, GEREDB, KEGG, DoRothEA confidence D; PMID 15116103, 18164684]

Intercellular roles and location: intracellular, transmembrane, transmembrane predicted